Phf6 (MGI:MGI:1918248)
GO-CAM causal activity model. Organism: Mus musculus.

Annotated activities:
- Phf6 acts causally upstream of or within blastocyst hatching [PMID 27869233]
Other statements:
- Phf6 (located in nucleus) [PMID 17698420]